1,2-dihydroxy-5-(methylthio)pent-1-en-3-one:oxygen oxidoreductase (formate-forming)
KEGG reaction R07364

Equation:
1,2-Dihydroxy-5-(methylthio)pent-1-en-3-one + Oxygen <=> 4-Methylthio-2-oxobutanoic acid + Formate

Compounds:
- Oxygen (C00007, O2)
- Formate (C00058, CH2O2)
- 4-Methylthio-2-oxobutanoic acid (C01180, C5H8O3S)
- 1,2-Dihydroxy-5-(methylthio)pent-1-en-3-one (C15606, C6H10O3S)

Substrate-product pairs:
- 4-Methylthio-2-oxobutanoic acid / 1,2-Dihydroxy-5-(methylthio)pent-1-en-3-one (RC01866)
- Formate / 1,2-Dihydroxy-5-(methylthio)pent-1-en-3-one (RC02118)

Pathways:
- Cysteine and methionine metabolism (map00270)
- Metabolic pathways (map01100)

Modules:
- Methionine salvage pathway (M00034)

Enzymes:
- acireductone dioxygenase [iron(II)-requiring] (EC 1.13.11.54)

Orthologs:
- 1,2-dihydroxy-3-keto-5-methylthiopentene dioxygenase (mtnD, mtnZ, K08967): human ADI1; budding yeast ADI1; Arabidopsis ARD3, ATARD2, ARD1, ARD4

Cross-references:
- RHEA: 24507
